BST‐2 in viral infection: BST‐2 tethers viruses to the cell membrane and to each other (1) and (2)
The role of BST‐2/Tetherin in host protection and disease manifestation. Wadie D. Mahauad‐Fernandez, et al. Immun Inflamm Dis. 2016 Mar;4(1):4-23. PMC4768070, F2

BST‐2 in viral infection: BST‐2 tethers viruses to the cell membrane and to each other (1) and (2). Tethered viruses may be internalized through clathrin coated pits mediated by the YXY motif on BST‐2's cytoplasmic tail (CT). Virus tethering by BST‐2 also induces the activation of NF‐κB through BST‐2's YXY motif which interacts with TRAF and requires Ubc13, Tab1, Tab2, and TAK1 (1). NF‐κB activation induces the expression of cytokines, such as CXCL10 and Il‐6 and may induce the expression of BST‐2 since the BST‐2 promoter contains elements for NF‐κB binding (1). In the early endosome (EE), TLRs recognize different viral factors and induce the expression of cytokines, chemokines and several antiviral factors that contain IFN‐sensitive response elements (ISRE) on their promoter (3). Signaling through TLRs regulates BST‐2 in a positive and/or a negative manner (3). BST‐2 tethering is also required for the induction of antibody‐dependent cellular cytotoxicity (ADCC) which in turn induces the degranulation of effector cells, such as natural killer (NK) cells, through the FcγIIIA receptors (4). Viruses have evolved mechanisms to antagonize BST‐2. The best studied BST‐2 antagonist is Vpu which interacts with BST‐2 at the endoplasmic reticulum (ER), trans‐Golgi network (TGN) and early endosomes. Vpu sequesters BST‐2 at all of these sites. Vpu can also prevent anterograde transport of BST‐2 from the ER to the TGN, and prevent BST‐2 recycling from TGN to the plasma membrane (5). Vpu also promotes BST‐2 degradation (Degrad) through the lysosomal pathway (Lys = lysosome) (6). BST‐2 is a ligand for ILT7 (immunoglobulin‐like transcript 7) at least in plasmacytoid dendritic (pDC) cells. Engagement of ILT7 by BST‐2 represses IFNα expression which in turn can induce BST‐2 levels (7).

Automatic matches of the figure's words to Homo sapiens gene names (unchecked): PDC, TRA, TAB1, TAB2, BST2, CD4
